Candidate Homo sapiens genes, from OCR of the figure and alias matching: TNF, CD4, TRAF6, CTNNB1, RUNX2, CALCR, CXCR4, OSCAR, ITGB3, CTSK, ACP5, SMAD5, SMAD1, SMAD2, SMAD3

Caption: Potential mechanisms underlying signaling pathway crosstalk in OA. The RANK/RANKL/OPG pathway regulates the balance between bone formation and resorption, maintaining bone density and strength
Paper: The Pathogenetic Role of RANK/RANKL/OPG Signaling in Osteoarthritis and Related Targeted Therapies. Gabriele Di Cicco, et al. Biomedicines. 2024 Oct;12(10). PMC11505501, F1
Pathway figure: Mechanisms underlying signaling pathway crosstalk in OA
